MNXR133400: cyclopropane-fatty-acyl-phospholipid synthase

Reaction: L-adenosylselenomethionine (MNXM1104411) + 2-Oleoyl-1-stearoyl-sn-glycero-3-phosphoglycerol (MNXM163658) = Unknown (MNXM1104963) + Se-Adenosyl-L-selenohomocysteine (MNXM730741)
Not balanced or not checked.
Compounds:
- L-adenosylselenomethionine (MNXM1104411; chebi:62227), C15H23N6O5Se, charge 1, SMILES C[Se+](CC[C@H]([NH3+])C(=O)[O-])C[C@H]1O[C@@H](N2C=NC3=C2N=CN=C3N)[C@H](O)[C@@H]1O
- 2-Oleoyl-1-stearoyl-sn-glycero-3-phosphoglycerol (MNXM163658; sabiorkM:22777), C42H81O10P, charge 0, SMILES CCCCCCC/C=C\CCCCCCCCC(=O)OC(COC(=O)CCCCCCCCCCCCCCCCC)COP(=O)(O)OCC(O)CO
- Unknown (MNXM1104963; sabiorkM:7)
- Se-Adenosyl-L-selenohomocysteine (MNXM730741; sabiorkM:8066), C14H20N6O5Se, charge 0, SMILES NC1=C2N=CN([C@H]3O[C@H](C[Se]CCC(N)C(=O)O)[C@@H](O)[C@H]3O)C2=NC=N1
EC numbers: 2.1.1.79 (cyclopropane-fatty-acyl-phospholipid synthase)

The same reaction in each source database:
- SABIO-RK 7638: Se-Adenosyl-L-selenomethionine + 2-Oleoyl-1-stearoyl-sn-glycero-3-phosphoglycerol = Unknown + Se-Adenosyl-L-selenohomocysteine
